Regulog: BirA - Staphylococcaceae
Species: Staphylococcaceae
Database: RegPrecise 3
Biological process: Biotin biosynthesis
Effector: Biotin
Regulator family: BirA
Regulator type: Transcription factor
Regulation mode: repressor
Genomes: Staphylococcus aureus subsp. aureus N315 (12 genes); Staphylococcus epidermidis ATCC 12228 (12 genes); Staphylococcus haemolyticus JCSC1435 (7 genes); Staphylococcus saprophyticus subsp. saprophyticus ATCC 15305 (6 genes); Staphylococcus carnosus subsp. carnosus TM300 (7 genes); Macrococcus caseolyticus JCSC5402 (2 genes); Staphylococcus capitis SK14 (8 genes)
Most common sites: AATGTTAACAAGATGTATTTTAAAGTTTACATT, ATTGTAAACTTTTCATTTCTTAAAGTTTACAAT, AATGTAAACTTATTAATTATAAAAGTTTACATT, ATTGTAAACTTTCCATTCATAAAAGTTTACAAG, AATGTAAACTTATAAATATATAAAGTTTACAAT, AATGTAAACTTTAAAATGTAATAAGTTTACATT

Regulated gene orthologs, most conserved first:
- bioY (biotin transporter BioY): 7 of 7 genomes (SA2077, SE1856, SH0770, SSP0625, Sca_1775, MCCL_0134, STACA0001_1211)
- SA2076 (putative acetyltransferase): 6 of 7 genomes (SA2076, SE1855, SH0771, SSP0626, Sca_1774, STACA0001_1212)
- bioB (biotin synthase): 6 of 7 genomes (SA2213, SE0234, SH0269, Sca_2002, MCCL_0376, STACA0001_0034)
- yhfT (putative long chain fatty acid-CoA ligase): 5 of 7 genomes (SA0533, SE0344, SH2418, SSP2146, STACA0001_0458)
- yhfS (putative acetyl-CoA c-acetyltransferase): 5 of 7 genomes (SA0534, SE0346, SH2417, SSP2145, STACA0001_0457)
- SA0535 (hypothetical protein): 5 of 7 genomes (SA0535, SE0347, SH2416, SSP2144, STACA0001_0456)
- SA0536 (hypothetical protein): 5 of 7 genomes (SA0536, SE0348, SH2415, SSP2143, STACA0001_0455)
- bioD (dethiobiotin synthetase): 3 of 7 genomes (SA2215, SE0179, Sca_2224)
- bioA (adenosylmethionine-8-amino-7-oxononanoate aminotransferase): 3 of 7 genomes (SA2214, SE0180, Sca_2223)
- bioF (hypothetical protein): 2 of 7 genomes (SA2212, SE0181)
- bioW (hypothetical protein): 2 of 7 genomes (SA2211, SE0182)
- bioX (hypothetical protein): 1 of 7 genomes (SA2210)
- pycA (pyruvate carboxylase): 1 of 7 genomes (Sca_0740)
